NK cells sense tumors, course of disease and treatments
NK cells sense tumors, course of disease and treatments. Giulia Fregni, et al. Oncoimmunology. 2012 Jan 1;1(1):38-47. PMC3376977, F2

Figure 2. Tumors parameters implicated in the activation of NK cells. In RCC, VHL mutations induce constitutive activation and accumulation of Hypoxia-inducible factor (HIF). Certain VHL mutations correlate with low HLA-I molecules expression via a partially HIF-dependent pathway. The low expression of HLA-I molecules by VHL-mutated RCC cells reduces the engagement of NKG2A inhibitory receptor, shifting the balance toward NK cell activation. Membrane HLA-G molecules upregulate inhibitory receptors (NKG2A,and ILT2) on NK cells. Membrane-bound IL15 (Mb-IL15) is involved in NK cell activation and survival. In CML, the oncogeneic protein bcr/abl induces the expression of ICAM-1 and NKG2D ligands on myeloid cells favoring NK/target conjugates and lysis. Altered IFNγ signaling in bcr/abl target maintains a low HLA-I molecules expression. Bcr/abl dendritic cells activate NK cells via NKG2D receptor. Imatinib mesylate interferes with NK/leukemic targets. DC: Dendritic cell; IM: Imatinib Mesylate; IRF: Interferon regulatory factor; STAT-1: Signal Transducer and Activator of Transcription factor-1.

Candidate Homo sapiens genes, from OCR of the figure and alias matching: HLA-G, VHL, IFNG, ICAM1, STAT1, BCR
